protodioscin glucohydrolase
KEGG reaction R10530

## Equation
Protodioscin + H2O <=> 26-Deglucoprotodioscin + D-Glucose

## Compounds
- H2O (C00001, H2O)
- D-Glucose (C00031, C6H12O6)
- Protodioscin (C08907, C51H84O22)
- 26-Deglucoprotodioscin (C20678, C45H74O17)

## Substrate-product pairs
- Protodioscin / 26-Deglucoprotodioscin (RC00059)
- D-Glucose / Protodioscin (RC00451)

## Enzymes
- protodioscin 26-O-beta-D-glucosidase (EC 3.2.1.186)

## Cross-references
- RHEA: 37898
